dihydrophenazinedicarboxylate synthase
EC 1.10.3.16
Class: Oxidoreductases > Acting on diphenols and related substances as donors > With oxygen as acceptor
Systematic name: 1,4,5a,6,9,10a-hexahydrophenazine-1,6-dicarboxylate:oxygen oxidoreductase
Also called: phzG (gene name)

Reaction
- (1) (1R,6R)-1,4,5,5a,6,9-hexahydrophenazine-1,6-dicarboxylate + O2 = (1R,10aS)-1,4,10,10a-tetrahydrophenazine-1,6-dicarboxylate + H2O2
- (2) (1R,10aS)-1,4,10,10a-tetrahydrophenazine-1,6-dicarboxylate + O2 = (5aS)-5,5a-dihydrophenazine-1,6-dicarboxylate + H2O2
- (3) (1R,10aS)-1,4,10,10a-tetrahydrophenazine-1-carboxylate + O2 = (10aS)-10,10a-dihydrophenazine-1-carboxylate + H2O2
- (4) (1R)-1,4,5,10-tetrahydrophenazine-1-carboxylate + O2 = (10aS)-5,10-dihydrophenazine-1-carboxylate + H2O2

Reactions in KEGG
- (1R)-1,4,5,10-Tetrahydrophenazine-1-carboxylate + Oxygen <=> 5,10-Dihydrophenazine-1-carboxylate + Hydrogen peroxide (R11492)
- (1R,6R)-1,4,5,5a,6,9-Hexahydrophenazine-1,6-dicarboxylate + Oxygen <=> (1R,10aS)-1,4,10,10a-Tetrahydrophenazine-1,6-dicarboxylate + Hydrogen peroxide (R11489)
- (1R,10aS)-1,4,10,10a-Tetrahydrophenazine-1,6-dicarboxylate + Oxygen <=> (5aS)-5,5a-Dihydrophenazine-1,6-dicarboxylate + Hydrogen peroxide (R11490)
- (1R,10aS)-1,4,10,10a-Tetrahydrophenazine-1-carboxylate + Oxygen <=> (10aS)-10,10a-Dihydrophenazine-1-carboxylate + Hydrogen peroxide (R11491)

Substrates
- (1R,6R)-1,4,5,5a,6,9-hexahydrophenazine-1,6-dicarboxylate; O2; (1R,10aS)-1,4,10,10a-tetrahydrophenazine-1,6-dicarboxylate; (1R,10aS)-1,4,10,10a-tetrahydrophenazine-1-carboxylate; (1R)-1,4,5,10-tetrahydrophenazine-1-carboxylate

Products
- (1R,10aS)-1,4,10,10a-tetrahydrophenazine-1,6-dicarboxylate; H2O2; (5aS)-5,5a-dihydrophenazine-1,6-dicarboxylate; (10aS)-10,10a-dihydrophenazine-1-carboxylate; (10aS)-5,10-dihydrophenazine-1-carboxylate

Pathways
- Phenazine biosynthesis (map00405)
- Metabolic pathways (map01100)
- Biosynthesis of secondary metabolites (map01110)

Comment
- Requires FMN. The enzyme, isolated from the bacteria Pseudomonas fluorescens 2-79 and Burkholderia lata 383, is involved in biosynthesis of the reduced forms of phenazine, phenazine-1-carboxylate, and phenazine-1,6-dicarboxylate, where it catalyses multiple reactions.

Orthologs
- dihydrophenazinedicarboxylate synthase (phzG, K20262)

History
- EC 1.10.3.16 created 2016

References
- Xu N et al. Trapped intermediates in crystals of the FMN-dependent oxidase PhzG provide insight into the final steps of phenazine biosynthesis. Acta Crystallogr D Biol Crystallogr 69:1403-13 (2013) PMID:23897464
